Left side:
- 1alpha-hydroxyvitamin D2 [doxercalciferol]: CHEBI:4712; formula C28H44O2, charge 0; SMILES C=C1/C(=C\C=C2/CCC[C@]3(C)[C@@H]([C@H](C)/C=C/[C@H](C)C(C)C)CC[C@@H]23)C[C@@H](O)C[C@@H]1O
- reduced [NADPH--hemoprotein reductase]: GENERIC:11964; reactive part FMNH2 (CHEBI:57618)
- O2 [dioxygen]: CHEBI:15379; formula O2, charge 0; SMILES O=O
Right side:
- 1alpha,25-dihydroxyvitamin D2 [1α,25-dihydroxyvitamin D2]: CHEBI:86320; formula C28H44O3, charge 0; SMILES C=C1/C(=C\C=C2/CCC[C@]3(C)[C@@H]([C@H](C)/C=C/[C@H](C)C(C)(C)O)CC[C@@H]23)C[C@@H](O)C[C@@H]1O
- oxidized [NADPH--hemoprotein reductase]: GENERIC:11965; reactive part FMN (CHEBI:58210)
- H2O [water]: CHEBI:15377; formula H2O, charge 0; SMILES O
- H(+) [hydron]: CHEBI:15378; formula H, charge 1; SMILES [H+]
Reaction SMILES (left to right): [H][C@@]12CC[C@]([H])([C@H](C)/C=C/[C@H](C)C(C)C)[C@@]1(C)CCC/C2=C\C=C1\C[C@@H](O)C[C@H](O)C1=C.CC1=C(C)C=C2C(=C1)NC1=C(NC(=O)NC1=O)N2C[C@H](O)[C@H](O)[C@H](O)COP(=O)([O-])[O-].O=O>>[H][C@@]12CC[C@]([H])([C@H](C)/C=C/[C@H](C)C(C)(C)O)[C@@]1(C)CCC/C2=C\C=C1\C[C@@H](O)C[C@H](O)C1=C.CC1=C(C)C=C2C(=C1)/N=C1/C(=O)[N-]C(=O)N=C1N2C[C@H](O)[C@H](O)[C@H](O)COP(=O)([O-])[O-].[H]O[H].[H+]
Status: approved, chemically balanced.

Enzymes curated in Swiss-Prot (2 proteins, 2 organisms):
- Homo sapiens (Human): CYP2R1, Vitamin D 25-hydroxylase (Q6VVX0; physiological direction left-to-right; experimental; PMID:15465040, PMID:18511070)
- Mus musculus (Mouse): Cyp2r1, Vitamin D 25-hydroxylase (Q6VVW9; physiological direction left-to-right; by similarity)

Literature: PMID:15465040

These participants make up RHEA:46584: 1alpha-hydroxyvitamin D2 + reduced [NADPH--hemoprotein reductase] + O2 = 1alpha,25-dihydroxyvitamin D2 + oxidized [NADPH--hemoprotein reductase] + H2O + H(+)
